3-chlorocatechol degradation in Delftia acidovorans (Pseudomonas acidovorans) (Comamonas acidovorans)

Class: Aromatic compound metabolism

Member: Chloromuconate cycloisomerase, gene tfdD, UniProt Q9RNZ9, EC 5.5.1.7
  2-[(2R)-2-chloro-2,5-dihydro-5-oxofuryl]acetate = 3-chloro-cis,cis-muconate + H(+) [RHEA:11032]
  Cofactors: Mn(2+)
Member: Maleylacetate reductase, gene tfdF, UniProt Q93T12, EC 1.3.1.32
  3-oxoadipate + NAD(+) = maleylacetate + NADH + H(+) [RHEA:16981]
  3-oxoadipate + NADP(+) = maleylacetate + NADPH + H(+) [RHEA:16985]
